Styrene degradation (pathway)

ModelSEED model template for microbial. Each reaction is followed by the functional roles that bring it into a model.

NADPH + O2 + H+ + 3-Hydroxyphenylacetate <=> H2O + NADP + Homogentisate (rxn01823; conditional)
Acrylamide <=> H2O + Vinyl cyanide (rxn03680; conditional)
2 H2O + Vinyl cyanide <=> NH3 + Acrylate (rxn03659; conditional)
Acetyl-CoA + Acrylate <=> Acetate + Acrylyl-CoA (rxn03799; conditional)
Acetate + Lactoyl-CoA <=> Acetyl-CoA + L-Lactate (rxn03798; conditional)
NADH + O2 + H+ + Styrene <=> NAD + Styrene cis-glycol (rxn03717; conditional)
NAD + Styrene cis-glycol <=> NADH + H+ + 3-Vinylcatechol (rxn03655; conditional)
O2 + 3-Vinylcatechol <=> H+ + 2-Hydroxy-6-oxoocta-2,4,7-trienoate (rxn03704; conditional)
  requires: catechol 2,3-dioxygenase (EC 1.13.11.2)
H2O + 2-Hydroxy-6-oxoocta-2,4,7-trienoate <=> H+ + Acrylate + Oxopent-4-enoate (rxn03663; conditional)
NADH + O2 + H+ + 2-Hydroxyphenylacetate <=> H2O + NAD + Homogentisate (rxn03750; conditional)
H2O + Acrylamide => NH3 + Acrylate (rxn03839; conditional)
  requires: Aliphatic amidase amiE (EC 3.5.1.4)
2 H2O + H+ + Benzyl cyanide <=> NH3 + PACT (rxn07645; conditional)
H2O + Benzyl cyanide <=> 2-Phenylacetamide (rxn07644; conditional)
O2 + FADH2 + Styrene => H2O + FAD + (S)-2-phenyloxirane (rxn23163; gapfilling)
(S)-2-phenyloxirane => alpha-Tolualdehyde (rxn23164; gapfilling)